# 4-guanidinobutanoate amidinohydrolase
KEGG reaction R01990

Equation:
4-Guanidinobutanoate + H2O <=> 4-Aminobutanoate + Urea

Compounds:
H2O (C00001, H2O)
Urea (C00086, CH4N2O)
4-Aminobutanoate (C00334, C4H9NO2)
4-Guanidinobutanoate (C01035, C5H11N3O2)

Substrate-product pairs:
4-Aminobutanoate / 4-Guanidinobutanoate (RC00024)
Urea / 4-Guanidinobutanoate (RC00329)

Pathways:
Arginine and proline metabolism (map00330)
Metabolic pathways (map01100)

Enzymes:
guanidinobutyrase (EC 3.5.3.7)

Orthologs:
guanidinobutyrase (gbuA, K12255)
taurocyamine/4-guanidinobutanoate/3-guanidinopropanoate hydrolase (GDAH, AGMAT, K27001): human AGMAT

Cross-references:
RHEA: 19504
